Organism: Homo sapiens
Source: CollecTRI2
Regulator class: DNA-binding transcription factor
Content: signed links from curated resources and from text mining of abstracts (ExTRI2); counts in brackets are statements of an increase or a decrease

Targets with no sign in the literature, given a positive sign by the database's default rules (6):
- BAX (BCL2 associated X, apoptosis regulator): ExTRI2; PMID 36508261
- BCL2 (BCL2 apoptosis regulator): ExTRI2; PMID 36508261
- CCND1 (cyclin D1): ExTRI2; PMID 36508261
- CDH1 (cadherin 1): ExTRI2; PMID 36508261
- CDH2 (cadherin 2): ExTRI2; PMID 36508261
- CDK6 (cyclin dependent kinase 6): ExTRI2; PMID 36508261

Regulator: TIGD1 (tigger transposable element derived 1)
